Organism: Homo sapiens

Causal relations, from stimulus to outcome:
C3 (Complement C3) [extracellular] is a component of C5 convertase complex (complex) [extracellular]; regulator modified by cleavage:Arg748.
  Evidence (PMID 31331124; complement C3b fragment: PRO_0000005911): C3b associates with C3 convertase to form C5 convertase and cleaves C5.

C5 (Complement C5) [extracellular] is a component of Membrane attack complex (complex) [extracellular]; regulator modified by cleavage:Arg751.
  Evidence (PMID 30552328; in vitro; complement C5b fragment: PRO_0000005989): The human MAC pore was formed on liposomes from individual complement proteins.  The maps were further subdivided into three components: an asymmetric region (C5b, C6, C7, and C8), a hinge region (C7, C8, and two C9 molecules), and a C9 oligomer

C2 (Complement C2) [extracellular] is a component of C3 convertase complex (complex) [extracellular]; regulator modified by cleavage:Arg243.
  Evidence (PMID 17204478; in vitro; complement C2a fragment: PRO_0000027612): However, following cleavage of C4, C2 binds tightly to C4b to form the C4b2 complex

C4A (Complement C4-A) [extracellular] is a component of C3 convertase complex (complex) [extracellular]; regulator modified by cleavage:Arg756;Gly1446.
  Evidence (PMID 17204478; in vitro; complement C4b fragment: PRO_0000005970): However, following cleavage of C4, C2 binds tightly to C4b to form the C4b2 complex

Complement C1q (complex: C1QA, C1QB, C1QC) [extracellular] is a component of Complement C1 complex (complex) [extracellular].
  Evidence (PMID 29449492; in vitro): The complement system is part of our innate immune system. The classical complement pathway is triggered by activation of the C1 initiation complex upon binding to cell surfaces. C1, or C1qr2s2, consists of four proteases, C1r and C1s, that associate with C1q, which contains antibody-binding sites. The reconstruction reveals densities for all C1q collagen-like triple helices and gC1q modules, C1r and C1s proteases

C3 convertase complex (complex: C2, C4A, C4B) [extracellular] is a component of C5 convertase complex (complex) [extracellular].
  Evidence (PMID 31331124): C3b associates with C3 convertase to form C5 convertase and cleaves C5.

MASP2 (Mannan-binding lectin serine protease 2) [extracellular] up-regulates the activity of C4A [extracellular] by cleavage at Arg679 (EKTTRKKrNVNFQKA).
  Evidence (PMID 17204478; in vitro): MASP-2 cleaves C4 releasing C4a and generating C4b, which attaches covalently to the pathogen surface upon exposure of its reactive thioester. C2 binds to C4b and is also cleaved by MASP-2 to form the C3 convertase (C4b2a).

MASP2 [extracellular] up-regulates the activity of C2 [extracellular] by cleavage at Arg243 (KTKESLGrKIQIQRS).
  Evidence (PMID 11907111; Homo sapiens, plasma cell): The MASPs in the preparations had proteolytic activities against C4, C2, and C3 in the fluid phase

C3 [extracellular] up-regulates the activity of C3AR1 [receptor] by binding; regulator modified by cleavage:Arg671;Arg748.
  Evidence (PMID 8765043; Homo sapiens; complement C3a fragment: PRO_0000005910): A cDNA clone encoding the human C3a anaphylatoxin receptor (C3aR) was isolated from a pcDNAI/Amp expression library prepared from U-937 cells The cDNA clone contained an insert of 4.3 kbp and was able to confer to transfected human HEK-293 cells the capacity to bind specifically iodinated human C3a.

C5 [extracellular] up-regulates the activity of C5AR1 [receptor] by binding; regulator modified by cleavage:Arg751;Arg677.
  Evidence (PMID 1847994; Homo sapiens; complement C5a (anaphylatoxin) fragment: PRO_0000005988): The chemotactic receptor for human C5a anaphylatoxin The human C5a receptor was cloned from U937 and HL-60 cells and identified by high affinity binding when expressed in COS-7 cells.

MBL2 (Mannose-binding protein C) [extracellular] up-regulates the activity of MASP1 [extracellular] by binding.
  Evidence (PMID 9087411; Homo sapiens, plasma cell): The results (Fig. 3A) show that the anti-MBL antibody, in addition to binding MBL captures both MASP-1 and MASP-2 Our results emphasize the similarity between complement activation through the MBL, or 'MBLectin' pathway of the innate immune system and the classical pathway of complement activation (Fig. 5).

MBL2 [extracellular] up-regulates the activity of MASP2 [extracellular] by binding.
  Evidence (PMID 9087411; Homo sapiens): The results (Fig. 3A) show that the anti-MBL antibody, in addition to binding MBL captures both MASP-1 and MASP-2 Our results emphasize the similarity between complement activation through the MBL, or 'MBLectin' pathway of the innate immune system and the classical pathway of complement activation (Fig. 5).

MASP1 (Mannan-binding lectin serine protease 1) [extracellular] up-regulates the activity of C4A [extracellular] by cleavage at Arg679 (EKTTRKKrNVNFQKA).
  Evidence (PMID 9087411; in vitro): The classical complement activation pathway, like the MELinitiated pathway, involves the generation of a C3-converting complex, C4b2b, through enzymatic activation of C4 and C2. In the C1 complex (C1qr2s2), this specific protease activity is exhibited by C1s after activation of this enzyme by C1r. When C4 is activated, its reactive thiol ester is exposed and C4b binds covalently to nearby amino or hydroxyl groups. The C4-activating abilities of MASP-1 and MASP-2 were compared. Activation of C4 by Ct sand MASP-2 on western blots.

MASP1 [extracellular] up-regulates the activity of C2 [extracellular] by cleavage at Arg243 (KTKESLGrKIQIQRS).
  Evidence (PMID 11907111; Homo sapiens, plasma cell): The MASPs in the preparations had proteolytic activities against C4, C2, and C3 in the fluid phase

Complement C1 complex (complex: C1R, C1S, Complement C1q) [extracellular] up-regulates the activity of C2 [extracellular] by cleavage at Arg243 (KTKESLGrKIQIQRS).
  Evidence (PMID 31331124): C1s subsequently activate serum proteins C4 and C2. C4 is cleaved to fragment C4a, which is an anaphylatoxin, and to fragment C4b, which is deposited on the adjacent surfaces. C2 is cleaved to a fragment C2b, and larger fragment C2a, which binds noncovalently to C4b on the target cell membrane. This forms the C4b2a complex

Complement C1 complex (complex) [extracellular] up-regulates the activity of C4A [extracellular] by cleavage at Arg679 (EKTTRKKrNVNFQKA).
  Evidence (PMID 9087411; in vitro): The classical complement activation pathway, like the MELinitiated pathway, involves the generation of a C3-converting complex, C4b2b, through enzymatic activation of C4 and C2. In the C1 complex (C1qr2s2), this specific protease activity is exhibited by C1s after activation of this enzyme by C1r. When C4 is activated, its reactive thiol ester is exposed and C4b binds covalently to nearby amino or hydroxyl groups. The C4-activating abilities of MASP-1 and MASP-2 were compared. Activation of C4 by Ct sand MASP-2 on western blots.

C3 convertase complex (complex) [extracellular] up-regulates the activity of C3 [extracellular] by cleavage at Arg671 (QPAARRRrSVQLTEK).
  Evidence (PMID 31331124): This forms the C4b2a complex, which is a classical pathway C3 convertase. C4b2a cleaves C3, which is the central component of the complement cascade, to C3a, and anaphylatoxin, and C3b results in the activation of the lytic pathway

C5 convertase complex (complex: C3, C3 convertase complex) [extracellular] up-regulates the activity of C5 [extracellular] by cleavage at Arg677 (KEILRPRrTLQKKIE).
  Evidence (PMID 31331124): Association of C3b with C3 convertases (C3bBb or C4b2a) results in formation of C5 convertases, C3bBbC3b and C4b2aC3b, which initiate the lytic pathway by cleavage of C5 to C5a and C5b

Membrane attack complex (complex: C5, C9, C8A, C8B, C8G, C7, C6) [extracellular] up-regulates Membrane_disruption (phenotype) [extracellular] (indirect).
  Evidence (PMID 30552328; in vitro): CryoEM reveals how the complement membrane attack complex ruptures lipid bilayers

Membrane attack complex (complex) [extracellular] up-regulates Cell_killing (phenotype) [extracellular] (indirect).
  Evidence (PMID 30552328; in vitro): Our work provides a structural basis for understanding how β-pore forming proteins breach the membrane and reveals a mechanism for how MAC kills pathogens and regulates cell functions.

PAMPs (stimulus) [extracellular] up-regulates the activity of MBL2 [extracellular] by binding.
  Evidence (PMID 17204478): In the lectin pathway, mannose-binding lectin (MBL) and ficolins bind to pathogens and activate MBL-associated serine protease-2 (MASP-2)

Immune complexes (stimulus) [extracellular] up-regulates the activity of Complement C1q (complex) [extracellular] by binding.
  Evidence (PMID 29449492; in vitro): We used IgG monoclonal antibodies (mAbs) oligomerized through antigen-binding on liposomes or preformed antibody complexes in solution and applied tomography and single-particle cryo–electron microscopy (cryo-EM) to resolve the mechanisms of C1 binding and activation. Binding of C1 through its gC1q modules to mediators of inflammation, such as immunoglobulin G (IgG) or IgM antibodies (fig. S1, C and D), on cell surfaces activates the associated proteases and initiates the proteolytic cascade of complement

C5AR1 (C5a anaphylatoxin chemotactic receptor 1) [receptor] increases the expression of superoxide (small molecule) [extracellular] (indirect).
  Evidence (PMID 1847994): The C5a receptor mediates the pro-inflammatory and chemotactic actions of the complement anaphylatoxin C5a. In addition to stimulating chemotaxis, granule enzyme release and superoxide anion production, this receptor stimulates upregulation of expression and activity of the adhesion molecule MAC-1, and of CR1, and a decrease in cell-surface glycoprotein 100MEL-14 on neutrophils.

C5AR1 [receptor] up-regulates Chemotaxis (phenotype) (indirect).
  Evidence (PMID 9108406; Homo sapiens): We report here that the anaphylatoxins C3a and C5a are chemotactic factors for the human mast cell line HMC-1, human cord blood-derived mast cells (CBMC) and cutaneous mast cells in vitro.

C5AR1 [receptor] up-regulates Inflammation (phenotype) (indirect).
  Evidence (PMID 1847994): The C5a receptor mediates the pro-inflammatory and chemotactic actions of the complement anaphylatoxin C5a. In addition to stimulating chemotaxis, granule enzyme release and superoxide anion production, this receptor stimulates upregulation of expression and activity of the adhesion molecule MAC-1, and of CR1, and a decrease in cell-surface glycoprotein 100MEL-14 on neutrophils.

C3AR1 (C3a anaphylatoxin chemotactic receptor) [receptor] up-regulates Vascular_Permeability (phenotype) (indirect).
  Evidence (PMID 10984054): The anaphylatoxins C3a and C5a are liberated as activation byproducts and are potent pro-inflammatory mediators that bind to specific cell surface receptors and cause leukocyte activation, smooth muscle contraction and vascular permeability

C3AR1 [receptor] up-regulates Inflammation (phenotype) (indirect).
  Evidence (PMID 9108406; Homo sapiens, HMC-1 cell): In summary, these findings indicate that C3a and C5a serve as chemotaxins for human mast cells. Anaphylatoxin-mediated recruitment of mast cells might play an important role in hypersensitivity and inflammatory processes.

C3AR1 [receptor] up-regulates Chemotaxis (phenotype) (indirect).
  Evidence (PMID 9108406; Homo sapiens): We report here that the anaphylatoxins C3a and C5a are chemotactic factors for the human mast cell line HMC-1, human cord blood-derived mast cells (CBMC) and cutaneous mast cells in vitro.

Genes: C1QA, C1QB, C1QC, C1R, C1S, C2, C3, C3AR1, C4A, C4B, C5, C5AR1, C6, C7, C8A, C8B, C8G, C9, MASP1, MASP2, MBL2

Pathway: Complement Signaling
SIGNOR pathway: SIGNOR-CS

The complement system is an essential part of innate immunity. Three distinct activation pathways belong to the complement system: the classical, lectin, and alternative pathways. They all converge to the cleavage of C3 by C3 convertases. The downstream phases are common to the three pathways: opsonization, anaphylatoxin-mediated inflammation, and formation of terminal membrane attack complex. Classical and Lectin Pathways are shown. In the classical pathway, the cascade is initiated by the interaction between C1q and immunocomplexes, this lead to the activation of C1 that cleaves C4 to C4a and C4b, and C2 to C2a and C2b. In the lectin pathway, MBL and other ficolins are activated by pathogen molecules and up-regulate proteases MASP-1, MASP-2 that cleave intact C4 and C2. The C4b fragment combines with the lipid bilayer of the target cell and C2a to form the C3 convertase C2a4b.